MNXR135499: reaction in the MetaNetX namespace

Reaction: AH2 (MNXM1102421) + H2 (MNXM1108018) + (Z)-(4-hydroxyphenyl)acetaldehyde oxime (MNXM1370908) + CO2 (MNXM13) = A (MNXM35) + N-hydroxy-L-tyrosine (MNXM731390)
Not balanced or not checked.

The same reaction in each source database:
- ModelSEED rxn07119: N-Hydroxy-L-tyrosine + A = CO2 + (Z)-4-Hydroxyphenylacetaldehyde-oxime + AH2 + H2
